Curated chemical-gene interactions, Comparative Toxicogenomics Database
Organism: Mus musculus

Interactions in context:
- GNAQ protein results in increased susceptibility to the compound (PMID 15068510)
- TRPC6 protein results in increased transport of the compound (PMID 11179201)

Compound: Strontium (MeSH D013324)
